Pathway: L-valine biosynthesis
Organism: Porphyra purpurea (Red seaweed) (Ulva purpurea)

Class: Amino-acid biosynthesis

Sub-pathway: L-valine from pyruvate
Step 1 of 4: Acetolactate synthase large subunit, gene ilvB, UniProt P69683, EC 2.2.1.6
  2 pyruvate + H(+) = (2S)-2-acetolactate + CO2 [RHEA:25249]
  Cofactors: Mg(2+), thiamine diphosphate
  Location: Plastid, chloroplast
Step 1 of 4: Acetolactate synthase small subunit, gene ilvH, UniProt P51230, EC 2.2.1.6
  2 pyruvate + H(+) = (2S)-2-acetolactate + CO2 [RHEA:25249]
  Location: Plastid, chloroplast
